# TMEM116
Organism: Homo sapiens
Identifier: Q8NCL8
Protein name: Transmembrane protein 116

Regulation collected from pathway and interaction resources:
FOXP3 (Forkhead box protein P3) regulates transcription of TMEM116 [HTRIdb; PMID 20554955]

Intercellular roles and location: cell surface, receptor, transmembrane